D-ribose degradation in Clostridium novyi (strain NT)

Class: Carbohydrate metabolism

Sub-pathway: D-ribose 5-phosphate from beta-D-ribopyranose
Step 1 of 2: D-ribose pyranase, gene rbsD (NT01CX_0165), UniProt A0Q217, EC 5.4.99.62
  beta-D-ribopyranose = beta-D-ribofuranose [RHEA:25432]
  Location: Cytoplasm
  Function: Catalyzes the interconversion of beta-pyran and beta-furan forms of D-ribose.
  Evidence for the pathway: by sequence model
